Reaction: L-proline:[peptidyl-carrier protein] ligase (AMP-forming)
KEGG reaction R06746

## Equation
L-Proline + Peptidyl-carrier protein + ATP <=> L-Prolyl-[pcp] + AMP + Diphosphate

## Compounds
ATP (C00002, C10H16N5O13P3)
Diphosphate (C00013, H4P2O7)
AMP (C00020, C10H14N5O7P)
L-Proline (C00148, C5H9NO2)
L-Prolyl-[pcp] (C12470, C5H8NOSR)
Peptidyl-carrier protein (C21097, HSR)

## Substrate-product pairs
L-Prolyl-[pcp] / Peptidyl-carrier protein (RC00039)
L-Proline / L-Prolyl-[pcp] (RC01438)

## Pathways
Prodigiosin biosynthesis (map00333)
Novobiocin biosynthesis (map00401)
Metabolic pathways (map01100)
Biosynthesis of secondary metabolites (map01110)

## Modules
Prodigiosin biosynthesis, L-proline => prodigiosin (M00837)
Undecylprodigiosin biosynthesis, L-proline => undecylprodigiosin (M00838)

## Enzymes
L-proline---[L-prolyl-carrier protein] ligase (EC 6.2.1.53)

## Orthologs
L-proline---[L-prolyl-carrier protein] ligase (cloN4, couN4, K12719)
peptidyl carrier protein (cloN5, couN5, K12720)
L-proline---[L-prolyl-carrier protein] ligase (pigI, redM, K21780)
peptidyl carrier protein (pigG, redO, K21781)

## Comment
two-step reaction (see R12056+R12057)
